YdfD/YisV regulon
Staphylococcus carnosus subsp. carnosus TM300, RegPrecise 3

Biological process: Metabolite transport
Regulator family: GntR/MocR
Regulator locus tag: Sca_0254
Regulog: YdfD/YisV - Staphylococcaceae
Regulator type: Transcription factor
Regulation mode: repressor (activator)
Size: 1 genes in 1 operons
Method: comparative genomics reconstruction; positions are relative to the first gene's start codon

Regulated operons:
- yisU. Site: TGGTTGG-(16)-TGGTAGG at -731 (score 8.2). Genes: yisU (Sca_0253): Hypothetical efflux transporter, LysE family.
